Prevention of Metabolic Syndrome by Phytochemicals and Vitamin D
Prevention of Metabolic Syndrome by Phytochemicals and Vitamin D. Kazuki Santa, et al. Int J Mol Sci. 2023 Feb;24(3):2627. PMC9917154, F5

Molecular mechanism for the suppression of TNF-α and chronic inflammation. This figure shows molecular mechanism of TNF-α suppression and chronic inflammation by phytochemicals, flavonoid, and vitamin D. TNF-α induces chronic inflammation and related disorders and finally induces metabolic syndrome. Flavonoid quercetin reduces the expression of toll-like receptor 4 (TLR4) on the surface of macrophage and suppresses the formation of lipid raft on the cell membrane. Suppression of TLR4 stops activation of the NF-κB signalling pathway. In addition, vitamin D-enhanced LL-37 also suppress the activation of transcription factor NF-κB via TLR4 stimulation. Then, the active form of vitamin D, 1α, 25(OH)2-D3, conjugates with the vitamin D receptor (VDR) in the cytoplasm and is translocated to the nucleus. The vitamin D-VDR complex attaches to the gene promoter region of TNF-α and stops production of TNF-α. Interaction between phytochemicals and vitamin D suppress the production of TNF-α and induction of chronic inflammation. Finally, lowered TNF-α production suppresses the chronic-inflammation-related disorders including diabetes, cardiovascular diseases, and Alzheimer’s and suppresses metabolic syndrome.

Possible Homo sapiens genes, matched automatically to the figure's text: TLR4, IRF6, CAMP, NFKB1, VDR, CYP27B1, TNF
